Pathway: protein lipoylation via endogenous pathway
Organism: Ehrlichia sennetsu (strain ATCC VR-367 / Miyayama) (Neorickettsia sennetsu)

Class: Protein modification

Sub-pathway: protein N(6)-(lipoyl)lysine from octanoyl-[acyl-carrier-protein]
Step 1 of 2: Octanoyltransferase, gene lipB (NSE_0100), UniProt Q2GEU6, EC 2.3.1.181
  octanoyl-[ACP] + L-lysyl-[protein] = N(6)-octanoyl-L-lysyl-[protein] + holo-[ACP] + H(+) [RHEA:17665]
  Location: Cytoplasm
  Function: Catalyzes the transfer of endogenously produced octanoic acid from octanoyl-acyl-carrier-protein onto the lipoyl domains of lipoate-dependent enzymes. Lipoyl-ACP can also act as a substrate although octanoyl-ACP is likely to be the physiological substrate.
  Evidence for the pathway: by sequence model
Step 2 of 2: Lipoyl synthase, gene lipA (NSE_0322), UniProt Q2GE84, EC 2.8.1.8
  [[Fe-S] cluster scaffold protein carrying a second [4Fe-4S](2+) cluster] + N(6)-octanoyl-L-lysyl-[protein] + 2 oxidized [2Fe-2S]-[ferredoxin] + 2 S-adenosyl-L-methionine + 4 H(+) = [[Fe-S] cluster scaffold protein] + N(6)-[(R)-dihydrolipoyl]-L-lysyl-[protein] + 4 Fe(3+) + 2 hydrogen sulfide + 2 5'-deoxyadenosine + 2 L-methionine + 2 reduced [2Fe-2S]-[ferredoxin] [RHEA:16585]
  Cofactors: [4Fe-4S] cluster
  Location: Cytoplasm
  Evidence for the pathway: by sequence model
